Complex: CCT-Pdcl complex
Organism: Mammalia
Source: CORUM 5.0

Subunits:
CCT2
CCT3
CCT4
CCT5
CCT6A
CCT7
CCT8
Pdcl
TCP1